Pathway figure: Summary of signaling pathways leading to sodium pump regulation in the heart
Paper: Regulation of the cardiac sodium pump. W. Fuller, et al. Cell Mol Life Sci. 2013 Apr;70(8):1357-1380. PMC3607738, F5

Caption: Summary of signaling pathways leading to sodium pump regulation in the heart. Green arrows indicate activation of the next step in the pathway, red arrows indicate inhibition. Full details are discussed in “” to “”
